Cabyr (MGI:MGI:1918382)
Organism: Mus musculus
Type: Gene Ontology causal activity model

Annotated activities:
- Cabyr has calcium ion binding [author statement supported by traceable reference: PMID 12801634]
- Cabyr has protein binding; input Fscb; occurs in testis [physical interaction: PMID 17855365]
- Cabyr has protein binding; input Ropn1 [physical interaction: PMID 20731842]
- Cabyr has protein binding; input Akap4 [physical interaction: PMID 20731842]
- Cabyr has protein binding; input Akap3 [physical interaction: PMID 20731842]
Other statements:
- Cabyr (located in motile cilium) [direct assay: PMID 12801634]
- Cabyr (located in sperm end piece) [direct assay: PMID 17855365]
- Cabyr (located in sperm principal piece (part of sperm)) [direct assay: PMID 17855365]